Urolithin a alleviates oxidative stress-induced senescence in nucleus pulposus-derived mesenchymal stem cells through SIRT1/PGC-1A pathway
Urolithin a alleviates oxidative stress-induced senescence in nucleus pulposus-derived mesenchymal stem cells through SIRT1/PGC-1α pathway. Peng-Zhi Shi, et al. World J Stem Cells. 2021 Dec 26;13(12):1928-1946. PMC8727228, F9

Schematic of protective effects of Urolithin A. Urolithin A activates the SIRT1/PGC-1α signaling pathway to protect mitochondrial function, alleviate nucleus pulposus-derived mesenchymal stem cells senescence in vitro, and delay intervertebral disc degeneration in vivo. SIRT1/PGC-1α: Silent information regulator of transcription 1/PPAR gamma coactivator-1α; NPMSCs: Nucleus pulposus-derived mesenchymal stem cells; UA: Urolithin A.
